Organism: Lactobacillus acidophilus (strain ATCC 700396 / NCK56 / N2 / NCFM)

Member: D-alanyl carrier protein, gene dltC (LBA1924), UniProt Q5FHV3
  Location: Cytoplasm
  Function: Carrier protein involved in the D-alanylation of lipoteichoic acid (LTA). The loading of thioester-linked D-alanine onto DltC is catalyzed by D-alanine--D-alanyl carrier protein ligase DltA. The DltC-carried D-alanyl group is further transferred to cell membrane phosphatidylglycerol (PG) by forming an ester bond, probably catalyzed by DltD. D-alanylation of LTA plays an important role in modulating the properties of the cell wall in Gram-positive bacteria, influencing the net charge of the cell wall.
  Evidence for the pathway: by sequence model

Pathway: lipoteichoic acid biosynthesis (cell wall biogenesis) in Lactobacillus acidophilus (strain ATCC 700396 / NCK56 / N2 / NCFM).
